SBML model, repository Nathaniel-Wolff/qspio-mkras-vax: Immune Oncology Model (part 6 of 7)

- mwada1ebe0_e5d3_469d_aa97_3bdf17534004 = mwb359c118_079d_423c_a0a2_99e62b61331f + mw477dc9b0_06ba_4874_9f49_5b367109e342
- mw094dc966_a5e5_4a81_a324_b8ac1561caff = ((mwd333fe7d_096a_450f_af6e_1c1b7dc5ec5f + mwb359c118_079d_423c_a0a2_99e62b61331f) / mw63fbccdc_e08d_4bf5_b2a4_1e65b80c460a)^mw84536331_93f5_4ebe_8aa2_325cd229a721 / (((mwd333fe7d_096a_450f_af6e_1c1b7dc5ec5f + mwb359c118_079d_423c_a0a2_99e62b61331f) / mw63fbccdc_e08d_4bf5_b2a4_1e65b80c460a)^mw84536331_93f5_4ebe_8aa2_325cd229a721 + 1)
- mw5d2b6c9b_792a_4835_a55d_e0b52e849fe0 = (mwd8c2a86a_e753_42a5_8172_f7af19e63839 + 2 * mwe679dd23_922d_4e32_8587_cb5db1189b01) / (mwe490a8c4_d0a4_4d43_91f2_130630b6c56c + mwd333fe7d_096a_450f_af6e_1c1b7dc5ec5f + mwb359c118_079d_423c_a0a2_99e62b61331f + mwd8c2a86a_e753_42a5_8172_f7af19e63839 + 2 * mwe679dd23_922d_4e32_8587_cb5db1189b01)
- mw5dce6630_2c21_40c3_ad13_536c73ededea = ((mw62febcae_d51d_441a_8688_659749f96410 + mw5fccdd13_92b5_453c_851e_95f626b46743 + 2 * mw9753f251_345a_4741_8d17_b91aeb1fce31 + mwe31ccf0a_4507_486f_910f_8a024ab5d70b) / mw53efb10c_ae81_432b_aee1_6bd8818c44d6)^mwf3113860_e4b4_4b9d_91cd_6015dc2df7b8 / (((mw62febcae_d51d_441a_8688_659749f96410 + mw5fccdd13_92b5_453c_851e_95f626b46743 + 2 * mw9753f251_345a_4741_8d17_b91aeb1fce31 + mwe31ccf0a_4507_486f_910f_8a024ab5d70b) / mw53efb10c_ae81_432b_aee1_6bd8818c44d6)^mwf3113860_e4b4_4b9d_91cd_6015dc2df7b8 + 1)
- mwac7362da_583f_49aa_9379_de7e872d4b94 = mw32969ee0_0d34_4707_be0f_f6f8786d3543 + mw321c7ba1_d5ae_45b7_ae76_d392a8bf136a + mw9219d6ea_ea3a_4e1f_852e_febb2c66bf0d + 2 * mw4ebd9f0b_d482_4fec_acae_4dc72c582db4 + mw8e286fd6_e85f_4d65_852d_ce4afe5eb23c + mwa40ea71e_73b4_4aff_8c6b_70d14bc7c2b8 + mwe1e07d84_882b_4eef_993a_2dee37996978
- mw11a90a7f_7d0e_449c_8b2a_aa9bf313027e = mw22c28e5e_1cc8_42aa_8b07_ec6a47e2c389 + mw3e9a0131_c3ee_4afd_812f_525c65bb5fca
- mw8b1259ac_decf_48cd_a615_23a7a8501d40 = ((mw321c7ba1_d5ae_45b7_ae76_d392a8bf136a + mw22c28e5e_1cc8_42aa_8b07_ec6a47e2c389) / mw63fbccdc_e08d_4bf5_b2a4_1e65b80c460a)^mw84536331_93f5_4ebe_8aa2_325cd229a721 / (((mw321c7ba1_d5ae_45b7_ae76_d392a8bf136a + mw22c28e5e_1cc8_42aa_8b07_ec6a47e2c389) / mw63fbccdc_e08d_4bf5_b2a4_1e65b80c460a)^mw84536331_93f5_4ebe_8aa2_325cd229a721 + 1)
- mw6bd5c717_3a13_4836_8b3a_b097ff557ff6 = ((mw3c1a7208_e65a_46ab_ad15_2b274ea8b314 + mwba853a53_bff6_4fc9_800d_846848ff1b05 + 2 * mwc3b58848_0d06_4b40_bde1_b3b61bef6bf2 + mwa40ea71e_73b4_4aff_8c6b_70d14bc7c2b8) / mw53efb10c_ae81_432b_aee1_6bd8818c44d6)^mwf3113860_e4b4_4b9d_91cd_6015dc2df7b8 / (((mw3c1a7208_e65a_46ab_ad15_2b274ea8b314 + mwba853a53_bff6_4fc9_800d_846848ff1b05 + 2 * mwc3b58848_0d06_4b40_bde1_b3b61bef6bf2 + mwa40ea71e_73b4_4aff_8c6b_70d14bc7c2b8) / mw53efb10c_ae81_432b_aee1_6bd8818c44d6)^mwf3113860_e4b4_4b9d_91cd_6015dc2df7b8 + 1)
- mwcd59db70_3cb8_4baa_92f1_c907c5cd4a28 = mw1a734f78_49f4_414a_8820_e85a1bb1554c + (1 - mw1a734f78_49f4_414a_8820_e85a1bb1554c) * mw52a3c349_20cd_4c4b_9c03_c898dc5c1d82 / (mw52a3c349_20cd_4c4b_9c03_c898dc5c1d82 + mwc3e1a340_00e8_44fc_a8ce_a751502dfbcb)
- mw413818d1_b6fb_469d_aa57_d67dd717f28e = mw52a3c349_20cd_4c4b_9c03_c898dc5c1d82 / (mw52a3c349_20cd_4c4b_9c03_c898dc5c1d82 + mw5f896c07_5478_4359_9caa_1d7d3f5c3d63)
- mw0604a387_2977_4bd3_a220_f5ff26a7f801 = mw41b06360_0508_4d4d_a7f5_582a6a1ad68a / (mw41b06360_0508_4d4d_a7f5_582a6a1ad68a + mw7a3bb762_73f9_4ea9_95c5_dcd13e14947a)
- mw3ebb1c34_8b21_4751_a0b1_24572181244a = mw67895e88_8ea8_4f44_a787_624cb95b4eae * mwd712a935_470e_4fb6_8963_a2008bbf8b39 + mw7d9aaaae_a4eb_4a7a_9599_af1f0ffb3237
- mwbd4274aa_2955_46f5_b962_0e02ccdae309 = mw7d9aaaae_a4eb_4a7a_9599_af1f0ffb3237 + mwdcd56769_f81e_4670_9fb5_b43584fdbc2a * mwcde9e31d_a47b_46f2_961a_4642d0d9289e
- mw4fa41f84_547c_40a9_ab9b_448e1f083311 = mwfe62522a_4509_48cd_8e87_8bd66c2e9fa9 * mw3ebb1c34_8b21_4751_a0b1_24572181244a / (mw7ef8e741_cda2_402c_a017_7ed1a5a587d2 * mwbd4274aa_2955_46f5_b962_0e02ccdae309 / mw58ba445e_ba50_4fc0_bae4_ecc5c5c91cfa + mwbf6655c3_2598_4d31_a8a3_bf081469db9f * mwcd23b251_80fe_4c77_a53c_e8e09539ff91)
- mwb314f10e_9ee7_4ec3_9a75_8551b6ea96c3 = mw4629f190_394d_42df_b536_a28de615682e + mwb88ced8c_23de_4b0f_9bfb_a4fcfb9b7bf6 * mw6bd5c717_3a13_4836_8b3a_b097ff557ff6 * (1 - mw253452f8_b0db_447d_b5fa_1b6310e99ba5 * mw8b1259ac_decf_48cd_a615_23a7a8501d40) * mw413818d1_b6fb_469d_aa57_d67dd717f28e + mw87129449_363d_42da_836c_ce875dce85a7 * mw4fa41f84_547c_40a9_ab9b_448e1f083311 / (mw58ba445e_ba50_4fc0_bae4_ecc5c5c91cfa + mw4fa41f84_547c_40a9_ab9b_448e1f083311)
- mw0cf2dae8_6593_4666_983c_e6e92185fdb9 = mw4629f190_394d_42df_b536_a28de615682e + mwb88ced8c_23de_4b0f_9bfb_a4fcfb9b7bf6 * mw6bd5c717_3a13_4836_8b3a_b097ff557ff6 * (1 - mw253452f8_b0db_447d_b5fa_1b6310e99ba5 * mw8b1259ac_decf_48cd_a615_23a7a8501d40) + mwdac0d740_179d_4a03_8c1a_10595385e97b * mw4fa41f84_547c_40a9_ab9b_448e1f083311 / (mw58ba445e_ba50_4fc0_bae4_ecc5c5c91cfa + mw4fa41f84_547c_40a9_ab9b_448e1f083311)
- mw756bf6c3_372f_49c0_911a_e00bbe89d3f0 = mwe2b4be54_458f_43c3_9c95_eb501a93b6f2 / (mwe2b4be54_458f_43c3_9c95_eb501a93b6f2 + mw5b633ec8_f12e_49a3_b9ae_0720cf0ab58a)
- mw83084ec3_20e8_4d8f_858f_967ddf8fb3fd = mwe2b4be54_458f_43c3_9c95_eb501a93b6f2 / (mwe2b4be54_458f_43c3_9c95_eb501a93b6f2 + mw610d0efe_85c7_4a53_8d9d_322ba6291402)
- mwdcf23b48_37d5_43a0_8b0d_47c90c187c3b = mwe2b4be54_458f_43c3_9c95_eb501a93b6f2 / (mwe2b4be54_458f_43c3_9c95_eb501a93b6f2 + mwc6c14304_093b_49f0_a623_64321761da49)
- mw38b5285c_fc32_446e_9055_2070a6c4e66f = mwe2b4be54_458f_43c3_9c95_eb501a93b6f2 / (mwe2b4be54_458f_43c3_9c95_eb501a93b6f2 + mw33b51927_14a2_411a_a005_f48f3bf87b6a)
- mwfb433a8a_74fa_4dfd_9c36_f4da33f62f35 = mwd85cf484_2d2b_437b_b96c_ed619b779fba / (mwd1900012_05c2_488b_80b7_d3e786ec74b9 + mwd85cf484_2d2b_437b_b96c_ed619b779fba)
- mwbd05c0d5_badf_4ac0_be86_fb9e2c69868f = mw8f6b1b01_e606_4714_9999_c80fd6060698 / (mw1b59167b_47b8_42ac_b07c_8a14f6cabd5c + mw8f6b1b01_e606_4714_9999_c80fd6060698)
- mw2796ff5b_608b_4ac7_af28_08e64a25ecc0 = mw8f6b1b01_e606_4714_9999_c80fd6060698 / (mw62d69e09_c07e_4e8b_a93b_d1cf25db5b25 + mw8f6b1b01_e606_4714_9999_c80fd6060698)
- mw90c7d35d_ecf2_49a7_ba36_54a8122a4a22 = 1 - (1 - mwfb433a8a_74fa_4dfd_9c36_f4da33f62f35) * (1 - mwbd05c0d5_badf_4ac0_be86_fb9e2c69868f)
- mwddbb3aff_fcb4_49d6_ae4e_0634fc055c11 = mw1a1dd6e8_dde8_4a15_b53a_b14102ffbc6c + mw4b3da695_7ad7_4f3d_ae6c_4e300097c4c0 + mwfd3c51b8_6fb9_4b8d_b15d_0544e09bab17 + 2 * mw96b12a68_5622_4def_990c_b8669edebe63 + mw115df3c4_6b81_46c7_af76_cf1ddae85f47
- mw186eef2d_48e8_45d1_a0f4_30b749c3d0b3 = mwd0577cc2_1d8f_4a84_8473_497d8ad988f0 + mwaba6be49_6205_40c0_81cd_292dd724f37b
- mw0f6c2b5f_bf4f_468d_9c14_6629cd36f5ab = (mwc830d797_0a04_4260_ad5e_06fe42bd00c4 / mwe6a776e7_b44d_435c_9c07_9e560acf03c2)^mwf1ee9ff9_ad6a_4293_a171_0f8bda2971f3 / ((mwc830d797_0a04_4260_ad5e_06fe42bd00c4 / mwe6a776e7_b44d_435c_9c07_9e560acf03c2)^mwf1ee9ff9_ad6a_4293_a171_0f8bda2971f3 + 1)
- mwcd0898ea_5f8a_4f39_a103_462861bd4547 = ((mw4b3da695_7ad7_4f3d_ae6c_4e300097c4c0 + mwd0577cc2_1d8f_4a84_8473_497d8ad988f0) / mw63fbccdc_e08d_4bf5_b2a4_1e65b80c460a)^mw84536331_93f5_4ebe_8aa2_325cd229a721 / (((mw4b3da695_7ad7_4f3d_ae6c_4e300097c4c0 + mwd0577cc2_1d8f_4a84_8473_497d8ad988f0) / mw63fbccdc_e08d_4bf5_b2a4_1e65b80c460a)^mw84536331_93f5_4ebe_8aa2_325cd229a721 + 1)
- mwcb844e4b_6253_4e35_a2bb_9e488fa95d7c = 1 - (1 - mw0f6c2b5f_bf4f_468d_9c14_6629cd36f5ab) * (1 - mwcd0898ea_5f8a_4f39_a103_462861bd4547)
- mw5efccc99_2273_4d67_93b4_2a0a9b5028e3 = mw46f59587_50a2_4436_88b8_96cfe271a4ee + mw0e44cd9c_d37d_4fd4_b4d0_8201e460d534
- mwb9749fab_613f_4a3a_85c1_b7154ead3b92 = mw4517b005_97d7_4b59_b355_7245a71c3f3e / (mwc64702ba_9c97_4129_8d0e_65f3c8c0754a + mw4517b005_97d7_4b59_b355_7245a71c3f3e)
- mwa709af10_2d06_45c7_a908_295fab0700fb = mw4517b005_97d7_4b59_b355_7245a71c3f3e / (mw8398058a_1e0b_4427_a459_7306e2592b50 + mw4517b005_97d7_4b59_b355_7245a71c3f3e)
- mw7a540062_4008_4602_a8aa_3eab250b427d = mw4517b005_97d7_4b59_b355_7245a71c3f3e / (mw0d436ee7_9b14_4f3e_b26d_46a7db2de20f + mw4517b005_97d7_4b59_b355_7245a71c3f3e)
- mwec1c0069_e18d_4603_b1e1_5a3cbcd70044 = mwbb88bbbe_a6c0_4587_9a20_48c8ae47413e / (mwdccccdf8_bddd_407c_bcb2_7dc7d55711fb + mwbb88bbbe_a6c0_4587_9a20_48c8ae47413e)
- mwdaae9381_6750_40e5_85d4_306a17279bb6 = (mwe2b4be54_458f_43c3_9c95_eb501a93b6f2 / (mwe2b4be54_458f_43c3_9c95_eb501a93b6f2 + mw14cc3015_a778_4189_bf6d_cc985ad08334) + mw4517b005_97d7_4b59_b355_7245a71c3f3e / (mw4517b005_97d7_4b59_b355_7245a71c3f3e + mwb380985c_90f2_48a1_ba21_608b7a2ddbf1) + mw3e9f0fe1_e6fd_4ef2_84d9_a43a69b807a1) / 3
- mwfc4aab79_9a61_46d9_bf8a_d5b848d4979e = mw10ffbb3f_fa39_4608_b579_a88eed09292a / (mw10ffbb3f_fa39_4608_b579_a88eed09292a + mw1f49a0c2_43ac_4943_9d0e_4866900b5e20)
- mw1f49a0c2_43ac_4943_9d0e_4866900b5e20 = mw9fffefb8_cdd1_4ce2_b0c0_89fd7c176392 / mwe8007b43_370e_49ca_90ec_213f1afa1899 / (mw9fffefb8_cdd1_4ce2_b0c0_89fd7c176392 / mwe8007b43_370e_49ca_90ec_213f1afa1899 + ((mw0a99437c_9d41_4050_a363_184fe25faa6a + mw0437334f_b583_45ed_91ca_2ba10e33bb97) * mw383454b3_4b95_4db8_bffc_dd0da6cf221e + (mwedc2586d_0030_41de_8b3f_cf15ccda7fc9 + mw9f5d085e_2491_4792_8f4b_6c5e8e83425a + mw71b6642c_ab51_420d_b585_e42a8d4fc242 + mw2a7fbd51_b769_4265_ab8a_abff2199be78) * mwdc7121ef_f224_4332_8d00_0adcad0deba7 + mw5efccc99_2273_4d67_93b4_2a0a9b5028e3 * mw643e805b_b36f_44b0_8fc5_b0939da4541e + mw8ce20c26_9809_40e3_9dd7_01440e1c9bb6 * mw437de9e3_62ee_4f45_ae38_f44890cc07fb + mwc389aac0_969d_44c4_8f93_550397c9b65c * mw508d83fe_7394_4189_a743_451e07e10836 + mw7d63d6f6_8717_4940_adb3_14c4395c47f1 * mwfa8b5633_5ca0_4127_84bc_3295d03933fd + mw4a18fb8a_e2ea_4374_ac90_97804f40e2f7 * mwea2dbc94_f57c_4c2d_8973_16be5f4f450d) / mw4535ce56_0abb_4df5_837e_662ea5c7289b + mw7a789c66_a2b9_40e3_8baa_4b587f6c60bf)
- mwf0c5ef89_4c6d_4e08_9287_dce23722aa18 = mw74dbc675_ef72_44f5_9328_cf2fa50ec6b8 * (mw16dfcb21_52b9_4555_a5b8_5b768389e4b7 / (mw1f49a0c2_43ac_4943_9d0e_4866900b5e20 + 1e-06))^0.5
- mwcbe9ae47_365f_49ec_b841_d0f163ccc779 = 1 / (1 + (mwf0c5ef89_4c6d_4e08_9287_dce23722aa18 / mw68873b36_163b_4a60_8b83_7e37f4ea87bb)^mw6ae31a22_2cf5_4417_95c3_626aaaa38af6)
- mw40135729_0d4e_49b3_bc60_d9b5b3d17c18 = 1 / (1 + (mwf0c5ef89_4c6d_4e08_9287_dce23722aa18 / mw012b6b64_1a88_4fe1_90d9_4f7d8b058797)^mw6ae31a22_2cf5_4417_95c3_626aaaa38af6)
- mw0f344bba_58cd_485c_bdc2_bbd10f110f96 = mwfbebfe4e_b3d4_4c2f_bc3e_6b963645847d * (mw1f49a0c2_43ac_4943_9d0e_4866900b5e20 / mw16dfcb21_52b9_4555_a5b8_5b768389e4b7)^mw402e1a8e_fd53_4a2d_b964_9fa256990380
- mwbe6e4d95_9078_405e_8bda_8485c714c819 = mw0f344bba_58cd_485c_bdc2_bbd10f110f96^mwbd15d068_c12e_4bf6_8c74_2c86a679b63a / (mw576dc073_46d8_417c_b987_ca035ea6090a^mwbd15d068_c12e_4bf6_8c74_2c86a679b63a + mw0f344bba_58cd_485c_bdc2_bbd10f110f96^mwbd15d068_c12e_4bf6_8c74_2c86a679b63a)
- mw0c436822_fdab_457c_b536_3ed7c41e2c71 = mw0f344bba_58cd_485c_bdc2_bbd10f110f96^mwa9531595_3e9b_42c9_afb5_9c363ec7deb8 / (mwf6780e82_c5ec_426a_a49c_1372599fd605^mwa9531595_3e9b_42c9_afb5_9c363ec7deb8 + mw0f344bba_58cd_485c_bdc2_bbd10f110f96^mwa9531595_3e9b_42c9_afb5_9c363ec7deb8)
- mw3a2be13d_82ab_4ba5_8f87_fe25655fa369 = mwcbbf2573_5986_4a60_9155_fae589793f68 / (mw4fba0f26_4d50_42d0_87e2_b82bfe3ebc9f * (1 + mwf15cedfb_ae9f_4850_8f01_42dba5b02564 * mwe2b4be54_458f_43c3_9c95_eb501a93b6f2 / (mw19129e0d_cebc_40c0_8bf7_e6cd6ac3684b + mwe2b4be54_458f_43c3_9c95_eb501a93b6f2)))
- mw2d83e469_9248_4c9f_8989_7975405f45a6 = mw3a2be13d_82ab_4ba5_8f87_fe25655fa369^mwd00f8bd5_edd1_4cc7_af1d_75ade32e3d05 / (1 + mw3a2be13d_82ab_4ba5_8f87_fe25655fa369^mwd00f8bd5_edd1_4cc7_af1d_75ade32e3d05)
- mwe49d50ff_6051_40ae_bbe3_a0fdccd6a4ba = mwda0567b8_c0eb_44ff_9f7a_fda5e8398b0b / (mwda0567b8_c0eb_44ff_9f7a_fda5e8398b0b + mwef2c044a_1c32_4012_bc80_ce0d06183938)
- mw6b0e801b_b982_4dfc_8885_31589a55ff1c = mwfe56bff3_3643_4d84_b89f_e254b9871ea6 / (mw487b7e78_2fb4_4e87_9918_2ade41ed8444 + mwfe56bff3_3643_4d84_b89f_e254b9871ea6)
- mw1491c89f_0801_45a1_b7e7_e049c85a696b = mwf93970f3_2e09_403b_b0b8_dcf345702afc / (mw7a64b81b_4ff9_419c_a693_e5f4e47caac4 + mwf93970f3_2e09_403b_b0b8_dcf345702afc)
- mw3e9f0fe1_e6fd_4ef2_84d9_a43a69b807a1 = mwf93970f3_2e09_403b_b0b8_dcf345702afc / (mw2e64aa72_ad9c_4529_8056_95926cda2bb9 + mwf93970f3_2e09_403b_b0b8_dcf345702afc)
- mwd0a01b0f_762f_4410_beca_f1b55c7682c5 = mwf93970f3_2e09_403b_b0b8_dcf345702afc / (mwdc7b7dc7_f631_4d12_9ff2_01574a9b139c + mwf93970f3_2e09_403b_b0b8_dcf345702afc)
- mw6870fb0f_76b5_47e2_b1a9_1f58d6801f2f = mwc389aac0_969d_44c4_8f93_550397c9b65c + mw7d63d6f6_8717_4940_adb3_14c4395c47f1 + mw4a18fb8a_e2ea_4374_ac90_97804f40e2f7
- mw86078612_4868_4353_85c0_c46ce5f8d9f2 = mw4517b005_97d7_4b59_b355_7245a71c3f3e / (mw471be2d4_86c6_4d29_bfd7_827b020fee4d + mw4517b005_97d7_4b59_b355_7245a71c3f3e)
- mwd69e64c2_c293_4887_8f42_22ccf1233756 = mwe2b4be54_458f_43c3_9c95_eb501a93b6f2 / (mw8e4e420b_7cd2_4c38_a47b_8017a3f89b1a + mwe2b4be54_458f_43c3_9c95_eb501a93b6f2)
- mwd41b38bb_9a6e_435d_8a88_6e30e8ca3a37 = mwbb88bbbe_a6c0_4587_9a20_48c8ae47413e / (mwe8e99a3c_0c6b_4eef_8d7b_58c06c8d784a + mwbb88bbbe_a6c0_4587_9a20_48c8ae47413e)
- mw38152f25_a22c_4f8d_872f_6e9007ee474e = mwe3365f2f_71c3_4e59_a86a_ba5d57ab7293 / (mw1828b2ec_d31e_470d_a738_0355cafebe36 + mwe3365f2f_71c3_4e59_a86a_ba5d57ab7293)
- mw3c4846a4_e4f6_49e3_8ad8_88a0420f348b = mw5ffe98ac_f502_4cb2_9396_4465d7af91f5 / (mw66b76d5a_6c6b_46b0_b97e_81552bae39f5 + mw5ffe98ac_f502_4cb2_9396_4465d7af91f5)
- mwb3b4b379_4475_44a8_9c45_48ca85717cf8 = mw167d5273_0372_4475_92fe_d30569ea7e16 / (mw9c2897b2_a4fd_475f_904f_1267651e74dd + mw167d5273_0372_4475_92fe_d30569ea7e16)
- mw3fc20740_66a4_4a8d_a0c3_5f078230babc = mw024db249_763e_41d4_8fb1_d09d2dceafe9 / mwd28b2751_19af_4af9_9d17_3fe312cebb4a / (mwfa421c5a_65b2_43ca_b857_ac3215c7912b + mw024db249_763e_41d4_8fb1_d09d2dceafe9 / mwd28b2751_19af_4af9_9d17_3fe312cebb4a)
- mw8273e1c7_2021_4b54_b2cc_ce0a6bb0f91a = mw2d2e9573_5baf_419d_9124_f54be501bf86 * mw5494793b_87ae_4cb6_a64b_14c046c36d08 / (mw2d2e9573_5baf_419d_9124_f54be501bf86 * mw5494793b_87ae_4cb6_a64b_14c046c36d08 + mw76cadc35_cf29_4383_860b_430cdef21922)
- mw9148b1c9_dc8c_4f28_be36_70a8c5b43a2a = mw79e69e46_5f3f_4550_9153_48e3fa079cb5 * mw8273e1c7_2021_4b54_b2cc_ce0a6bb0f91a * mwabe3dba6_9865_4672_aa9f_22af0922be3e * mwf7a13b52_5749_41d2_9fdc_d35d78db2bad / mwd28b2751_19af_4af9_9d17_3fe312cebb4a / (mwf7a13b52_5749_41d2_9fdc_d35d78db2bad / mwd28b2751_19af_4af9_9d17_3fe312cebb4a + mw1bcbddc0_b1e3_4c76_adf0_68f07e9d83a5)
- mwba43aeb1_c845_4ec2_bcf3_90a4da45ec70 = mwf7a13b52_5749_41d2_9fdc_d35d78db2bad / mwd28b2751_19af_4af9_9d17_3fe312cebb4a / (mwf7a13b52_5749_41d2_9fdc_d35d78db2bad / mwd28b2751_19af_4af9_9d17_3fe312cebb4a + mw1bcbddc0_b1e3_4c76_adf0_68f07e9d83a5)
- mwd9bf3759_f96c_4fd3_82b2_1e283d2a7abd = mwabb623e1_09fb_4fda_8c42_e2e75d9f3b6a / (mwabb623e1_09fb_4fda_8c42_e2e75d9f3b6a + mwebb4e321_b6a1_4b1e_8c2f_7bf2f6d97e30)
- d(mw5801e362_5bb1_436f_8103_fb33bfdc79bc)/dt = mw74e01933_199f_49eb_b3d2_28b440252e31 * mwd9bf3759_f96c_4fd3_82b2_1e283d2a7abd * (1 - mw5801e362_5bb1_436f_8103_fb33bfdc79bc) - mwed6a0571_8d86_43c9_9c4a_0ee68e57069d * mw5801e362_5bb1_436f_8103_fb33bfdc79bc
- mw2905cf00_909f_407c_8a3e_28e286904714 = mw6bbc7875_751a_492b_a188_a9af8b74a127 * mw421eb536_6e19_4409_acd1_855b2970e072 / (mwa7c4fdfa_2aaa_4135_b416_c807b71e85fb * mw17b20b77_5482_4e77_94bb_38244168aa38) + mwa1f9be99_ef51_46ee_8ce8_2ddaf8d90aa4 * mwaa218878_7ea2_434c_96d3_448b6b29016c / (mwa7c4fdfa_2aaa_4135_b416_c807b71e85fb * (mw916ac3d4_df8e_4fa1_9e4c_8aa66c354817 + 1e-06) * mw17b20b77_5482_4e77_94bb_38244168aa38)
- mwe7cf7f3e_19b6_4d1a_b45f_1358a13cc554 = mw2905cf00_909f_407c_8a3e_28e286904714 / (mw2905cf00_909f_407c_8a3e_28e286904714 + mwca735e13_1d92_48b7_a266_ba3106e3817a)
- d(mw916ac3d4_df8e_4fa1_9e4c_8aa66c354817)/dt = mwef4e5f2e_921d_4e5f_a670_0940a1ba38cd * mwe7cf7f3e_19b6_4d1a_b45f_1358a13cc554 * (1 - mw916ac3d4_df8e_4fa1_9e4c_8aa66c354817) - mwd899ef05_7c27_4775_8f1b_98a7ac4c4cfc * mw916ac3d4_df8e_4fa1_9e4c_8aa66c354817
- mw6be35393_511b_454c_9f40_40eb2e651a8b = mw6d420699_f54b_433b_95b5_b095e9f17d26 + mwaa218878_7ea2_434c_96d3_448b6b29016c + mw5bcd9a6f_a477_4baf_a0d2_c8d957dbde80 + mw5d429209_1b07_4116_827f_4871611ec940
- mwcb97a9c5_4b1f_4520_aacb_3fd9490fa2d5 = mwa0315d98_4993_45ed_a92a_76cadfd05765 * mw91f7b730_99a0_4979_b883_9deff7432862 * mw4336379a_fe9f_4911_a647_1abe56a9cf68 * mw5d429209_1b07_4116_827f_4871611ec940 / mw17b20b77_5482_4e77_94bb_38244168aa38 / mwcd72394b_81c8_40bc_9136_42237090f102 * (1 - mw094dc966_a5e5_4a81_a324_b8ac1561caff) * (1 - mwef0cbfa3_81fd_4156_b2ab_2efbbd994189 * mwdcf23b48_37d5_43a0_8b0d_47c90c187c3b)
- mwce85bc17_786a_48e5_a0a0_147ce83a44ef = mw6d420699_f54b_433b_95b5_b095e9f17d26 + mwedc2586d_0030_41de_8b3f_cf15ccda7fc9 + mw9f5d085e_2491_4792_8f4b_6c5e8e83425a + mw5d429209_1b07_4116_827f_4871611ec940
- mwf7b0a859_8997_472f_9f9b_0769b5bc5fc2 = mw0c5ae135_8e9b_4e40_8c7f_cffeafb74ffb + mw0a99437c_9d41_4050_a363_184fe25faa6a + mwce85bc17_786a_48e5_a0a0_147ce83a44ef + mw208a5674_dcd4_4819_bdff_7ea0a209fe30 + mw71b6642c_ab51_420d_b585_e42a8d4fc242 + mwf51ffa5c_d490_4e75_87b5_e49121af977f + mw46f59587_50a2_4436_88b8_96cfe271a4ee + mw0e44cd9c_d37d_4fd4_b4d0_8201e460d534 + mwec1d16d2_4fe6_435a_b38f_d56d5f42f8ed + mw83c7e224_e83c_48d1_942f_e1fe98d78fbd + mwa564ae04_c11c_45e2_b396_545e98cc70af + mwfe1c003e_a6da_4c6d_aa16_da67b767ae69 + mw4599be52_af4d_444e_b50d_6b2bde91342f + mw8ce20c26_9809_40e3_9dd7_01440e1c9bb6 + mwc389aac0_969d_44c4_8f93_550397c9b65c + mw7d63d6f6_8717_4940_adb3_14c4395c47f1 + mw4a18fb8a_e2ea_4374_ac90_97804f40e2f7
- mwd363270b_fc83_40a4_beab_caa7fc4fd1bf = mwedc2586d_0030_41de_8b3f_cf15ccda7fc9 + mw9f5d085e_2491_4792_8f4b_6c5e8e83425a
- mwfa234629_bc20_4a0b_a2c1_340276cb8fbc = mw208a5674_dcd4_4819_bdff_7ea0a209fe30 + mw71b6642c_ab51_420d_b585_e42a8d4fc242
- mw84bd1ac7_f338_49a8_9601_d64c978bcec2 = mwfa234629_bc20_4a0b_a2c1_340276cb8fbc + mwf51ffa5c_d490_4e75_87b5_e49121af977f
- mwf8fd3aac_533e_432b_8582_bb40d9d29ef0 = mwce85bc17_786a_48e5_a0a0_147ce83a44ef + mw84bd1ac7_f338_49a8_9601_d64c978bcec2
- mw5af7ea01_9bd3_4cae_a9b2_64d415c842a8 = mwf8fd3aac_533e_432b_8582_bb40d9d29ef0 + mwc109df34_65c9_45cb_a62d_05b7d0dae682
- mw34c6f009_4fc2_44a2_b06c_0bea56c74ee5 = mw46f59587_50a2_4436_88b8_96cfe271a4ee + mw0e44cd9c_d37d_4fd4_b4d0_8201e460d534
- mwb234199c_f636_4dc5_89e4_085077714045 = mw83c7e224_e83c_48d1_942f_e1fe98d78fbd + mwa564ae04_c11c_45e2_b396_545e98cc70af + mwfe1c003e_a6da_4c6d_aa16_da67b767ae69 + mw4599be52_af4d_444e_b50d_6b2bde91342f
- mwcc1b566d_8db0_4165_bcbf_d1b474a61c06 = mwfe1c003e_a6da_4c6d_aa16_da67b767ae69 + mw4599be52_af4d_444e_b50d_6b2bde91342f
- mw3c3663e2_f15c_427c_998f_01549a31d0d2 = mw83c7e224_e83c_48d1_942f_e1fe98d78fbd + mwfe1c003e_a6da_4c6d_aa16_da67b767ae69
- mw0f8e904d_8a6c_4b1f_b097_80f85624a8d5 = mwa564ae04_c11c_45e2_b396_545e98cc70af + mw4599be52_af4d_444e_b50d_6b2bde91342f
- mwb87663bd_e170_4c84_8e01_eea199a5274b = mwf8fd3aac_533e_432b_8582_bb40d9d29ef0 + mw34c6f009_4fc2_44a2_b06c_0bea56c74ee5 + mwec1d16d2_4fe6_435a_b38f_d56d5f42f8ed + mwb234199c_f636_4dc5_89e4_085077714045
- mw09053c64_1647_4297_a753_958bb8a94b06 = mw55e6b9c2_1e7e_484e_b720_27ba92563f4e * mw85ecd8da_2920_4a08_836c_9ab1eb4ad3e0 + mwb9d8eb6e_1269_47a8_b01b_49f20278955f
- mw8711c378_3546_4bbe_9b14_59e0aeb859ed = mwc389aac0_969d_44c4_8f93_550397c9b65c + mw7d63d6f6_8717_4940_adb3_14c4395c47f1 + mw4a18fb8a_e2ea_4374_ac90_97804f40e2f7

Parameters
mw1888e430_76c2_48a4_b0c0_cf6e1bf9adce (k_cell_clear) = 0.1 1/day; mwcd72394b_81c8_40bc_9136_42237090f102 (cell) = 1 cell; mwe01b94f5_0335_416e_8d24_764f95deb5ff (day) = 1 day; mwac3ddd1e_1f43_440a_8dd0_adaa47c4a845 (D_cell) = 17 micrometer; mw383454b3_4b95_4db8_bffc_dd0da6cf221e (vol_cell) = 2572.44 micrometer^3/cell; mwdc7121ef_f224_4332_8d00_0adcad0deba7 (vol_Tcell) = 175.016 micrometer^3/cell; mw4535ce56_0abb_4df5_837e_662ea5c7289b (Ve_T) = 0.37; mw7a789c66_a2b9_40e3_8baa_4b587f6c60bf (V_Tmin) = 1e-06 milliliter; mw30191733_08a9_4fb8_a173_9d20656b4377 (k_C1_growth) = 0.008 1/day; mw2139c410_70c7_4793_8350_8d9b805219b5 (k_C1_death) = 0.003 1/day; mwe535f4df_2076_4aec_a89b_5b423a4e8b5a (initial_tumour_diameter) = 3.2 centimeter; mw4a9ccc9c_df6b_4b52_86fb_842ff8e0cdf2 (K_initial) = 10300 cell
mw14251bc3_c755_4cc3_8cf0_dc990ef28bb8 (k_vas_growth) = 0.15 1/day; mw1e6754b2_6d50_4516_8e38_a8956b6ab78c (k_vas_decay) = 0.0001 1/day; mwf0028c5d_e281_4a68_8a24_ff748a68121c (vas_inhib_vol_scale) = 2.57e-06; mwed15ae16_a933_4b1c_b193_5611ee8ad8ef (k_vas_Csec) = 0.1 picogram/cell/day; mw7a6ec7c7_acaf_42c6_9cf9_13efeffe27da (k_vas_deg) = 16.6 1/day; mwf26e8b5b_7010_43cf_a9fc_aec00bb21915 (VEGF_50) = 2410 picogram/milliliter; mwdec30d2c_2085_4f43_9ac2_a2edcc510069 (div_Treg) = 1.16e+06; mw78db7930_046c_43f9_94fc_c31984e9bf64 (n_CD4_clones) = 100; mw3c8c4f84_1e35_4c15_8aef_74951adbb0a4 (q_nCD4_LN_in) = 0.1 1/day; mw5af70b2f_f560_49ee_87bb_10f23f81d38b (q_Treg_LN_out) = 24 1/day; mw257dc488_5f43_4724_ab97_4e375a214e51 (q_nCD4_LN_out) = 2.88 1/day; mw96a7f6d5_9554_4cfb_b451_7671c71fa2f7 (k_Treg_act) = 5 1/day
mw574522a5_7539_43bc_9e8f_f3cddb787059 (k_Treg_pro) = 0.05 1/day; mwec757291_41fb_4073_8aa4_668d43566094 (k_Treg_death) = 0.1 1/day; mw7e034742_53f5_4bfb_8869_3cb9c099be88 (k_Treg_pro_tumor) = 0.2 1/day; mwbd8e1506_e56a_47fc_a5f2_b6f5edfdd0a5 (rho_Treg_max) = 1.3e+06 cell/milliliter; mwf3781af7_2ffd_4b2b_89ab_63d13962ce03 (q_Treg_P_in) = 0.25 1/minute; mw5a3621a4_2694_4a60_8d65_80d173cb9ca6 (q_Treg_P_out) = 24 1/day; mw1185573f_505b_4649_a0f1_2781392004b1 (q_Treg_T_in) = 5.8e-05 1/(centimeter^3*minute); mw3e5cc4d4_47e2_43fe_a069_f782bdeb6f3d (q_nCD4_P_in) = 0.1764 1/minute; mw3eb9df72_f6c6_457b_9978_87456a4c5a43 (q_nCD4_P_out) = 5.1 1/day; mwfd7afb38_5876_4a8c_9d3c_5182aa341873 (Q_nCD4_thym) = 1e+06 cell/day; mw418f0e7e_e836_4e59_b88e_5e3570060191 (k_nCD4_pro) = 3.2e+08 cell/day; mw99d35429_e0cb_4bb3_9656_5ebdd015820c (K_nTreg_pro) = 1e+09 cell
mw457ba5e1_6ef3_43a0_a10f_14438ce9f34c (k_nTreg_death) = 0.002 1/day; mwe62b0b13_f460_464b_9428_b2c7ade7d1d1 (f_nTreg) = 0.25; mwcba0ae6e_c9b0_4d68_b57c_86503f179ab3 (k_Treg_CD8_exh) = 0.1 1/day; mwcd0d6871_36b7_4448_a54f_7fd8e104a40f (k_CCL5_sec) = 1e-12 nanomole/cell/day; mw8f083362_cd76_4cf0_9e4d_a92c46542549 (k_CCL5_deg) = 1.5 1/day; mw6df5c588_d6e1_4f1e_8104_d59ddceae5c2 (CCL5_50_Treg) = 1 nanomolarity; mw6070bf18_bb36_4b7e_997d_406b004b12ef (k_CCR5_Treg_rec) = 0.0001 1/(centimeter^3*minute); mw85ecd8da_2920_4a08_836c_9ab1eb4ad3e0 (div_CD8) = 1.11e+06; mw90ec4ee7_8c58_4c79_85ec_c7b4c897cc9d (n_CD8_clones) = 120; mwe7ad1e36_f4bc_4b59_953a_7606b6b6f042 (q_nCD8_LN_in) = 0.076 1/day; mw2d341c44_5e56_48cb_9be7_eee972350eae (q_CD8_LN_out) = 24 1/day; mwf677a313_1ed0_4922_ab8f_7c745c47407a (q_nCD8_LN_out) = 1.8 1/day
mwd073b46d_145a_463a_9258_0b0619bb42f1 (k_CD8_pro) = 1 1/day; mw5d95b5ff_0712_4f97_ac36_3f8c57b32244 (k_CD8_T_pro) = 0.05 1/day; mwccd4f934_5a46_41b9_aef7_771ca6d27964 (rho_CD8_max) = 5e+06 cell/milliliter; mwecf9d54a_9947_4543_826c_7af23377b530 (rho_CD8_crowd) = 2e+07 cell/milliliter; mwb9b73c88_10a9_4181_8795_b89e053d0329 (k_T_activation_per_APC) = 0.00032 1/(day*cell); mw9d0af3d3_700f_4b91_a392_2c2814814519 (k_CD8_death) = 0.03 1/day; mw3fb4d231_00f4_42b2_9514_208b92df9ac3 (q_CD8_P_in) = 0.25 1/minute; mw3ed28e9d_20d3_4fc1_b3ce_d359139cbd68 (q_CD8_P_out) = 24 1/day; mwe6d88cb4_b2e2_4609_93ee_249d1a514a42 (q_CD8_T_in) = 5.8e-05 1/(centimeter^3*minute); mw0b85bcac_a2fb_4320_83ea_52ed5e99f8bf (q_nCD8_P_in) = 0.1764 1/minute; mw563f02c9_f9af_4386_ade0_61f66620cbc8 (q_nCD8_P_out) = 5.1 1/day; mw3826d12b_1ff8_47f9_88ae_faa618d69c50 (Q_nCD8_thym) = 3e+06 cell/day
mwbeae849a_04cc_4300_8fee_240f3f3359ad (k_nCD8_pro) = 3.2e+08 cell/day; mw2aaef2e4_6479_4056_a4db_28801769bdb4 (K_nCD8_pro) = 1e+09 cell; mw13b66fa8_6b80_4976_a335_285ef07497e6 (k_nCD8_death) = 0.002 1/day; mw35f05aa2_e81b_4e82_9799_5e16cbca4163 (k_C_CD8_exh) = 0.1 1/day; mw4a6debb3_216a_495a_a630_40f4fe074ac6 (k_stiff_CD8_exh) = 0.02 1/day; mw09994592_7190_413e_a74a_34b5670608ca (k_CD8_basal_exh) = 0.05 1/day; mw73b279d2_4e0a_4f0b_a02f_305e6124324b (K_C_exh) = 1e+08 cell; mw0f947329_30c9_4271_b564_0aef168a31a8 (k_CD8_exh_death) = 0.15 1/day; mw7d720848_5b71_40c6_b934_f895786e820f (k_reinvig) = 0.0375 1/day; mwca91c7b4_ade6_473a_b770_b43ebc91a749 (rho_pex_max) = 1e+07 cell/milliliter; mw3058bc27_72f9_4fdd_9ec9_82df79e46f39 (k_pex_diff) = 0.1 1/day; mwec77c0a0_ffe2_4809_b47f_e03da9e5d4d1 (k_pex_death) = 0.041 1/day
mw211b09a9_62ce_46e9_b62d_86b89f7e12f7 (k_pex_reflux) = 0.005 1/day; mw45acb6b4_91c6_4eb1_abb5_950bb1dcf432 (K50_vasc) = 1e+07 cell/milliliter; mwe29c41ac_2c04_4353_8c2c_77c95f330de2 (n_vasc) = 3; mwa867ff39_b23c_4c71_9b71_7f0e76d2a377 (R50_Treg) = 0.31; mw91f7b730_99a0_4979_b883_9deff7432862 (v_T_search_volume) = 0.0001 millimeter^3/day; mwa0315d98_4993_45ed_a92a_76cadfd05765 (p_T_kill_per_contact) = 0.45; mwef0cbfa3_81fd_4156_b2ab_2efbbd994189 (Emax_TGFb_Teff) = 0.4; mw30189a9e_8105_463c_9c47_812a71625abe (k_APC_mat_cDC1) = 2 1/day; mw8c654a99_23cc_41b0_9c68_0320559b8c85 (k_APC_mat_cDC2) = 1.5 1/day; mw9f7738c1_f666_4d22_b598_336a774ef9e0 (k_APC_mig) = 4 1/day; mwc6a53b9e_bd7f_4d57_9bf9_33b23f43c2ae (k_APC_death) = 0.15 1/day; mw377beee1_7bb5_410d_88fa_227fbfea1edd (k_mAPC_death) = 0.3 1/day
mwfc79c61c_932f_4a77_8496_4a4024aabcf1 (cDC1_recruit_target_T) = 540000 cell/milliliter; mw989c2e87_8744_4187_9bdf_1c13532bd3f7 (cDC2_recruit_target_T) = 200000 cell/milliliter; mw38d85002_765a_4336_a9c3_15d9eb37a73c (APC0_cDC1_LN) = 240000 cell/milliliter; mw16ead916_bfd4_4b03_9bd2_aeee618061cb (APC0_cDC2_LN) = 960000 cell/milliliter; mw68ed1e31_da7f_4d09_9a2a_9e6ed9cbfcf5 (n_sites_APC) = 10; mw24a30dbf_021d_406a_b364_bc4071638987 (HMGB1_50) = 1e+06 cell/day; mwb991547a_8d12_4580_a1d4_0b0e2f6e00fb (TGFb_50_APC) = 0.07 nanomolarity; mw0918f5dd_b8da_4425_85c6_6d0ac3bf8236 (kin) = 14.4 1/day; mw28a6f57b_6136_40c5_bba4_a3178ee8e7e5 (kout) = 28.8 1/day; mw8d49df22_aa0f_486d_a604_5ccdf49efbc2 (k_P0_up) = 14.4 1/day/cell; mwb03168f3_e257_4775_bfc9_b9b4e2324503 (k_xP0_deg) = 2 1/day; mwb34cee96_34c4_41b2_8ec5_9cf86968f942 (k_P0_deg) = 17.28 1/day
mwb15c4e58_8996_4730_9f10_679061d31b84 (k_p0_deg) = 144 1/day; mw6215fdb4_ba35_410b_b0c0_0bd5476e520b (k_P0_on) = 144000 1/day/molarity; mw6bc92d78_ed8d_4dc9_8ce8_3a46daa75e5e (k_P0_d1) = 1e-07 molarity; mw2abeb4bb_3f16_45ce_ae03_e49366f4a9c0 (p0_50) = 2.6455e-05 molecule/micrometer^2; mwe8a50210_a8aa_4a4f_a1c9_ed14bfb4bc1a (P0_C1) = 5.4e-13 mole/cell; mw21637ac5_36fa_4cf5_92dd_e819b7e29ec7 (A_syn) = 37.8 micrometer^2; mwc7c4e963_365c_47ba_bb97_8289963473bd (A_Tcell) = 151.31 micrometer^2; mwe6f9a807_204e_481f_9a63_10677bddec1d (A_cell) = 907.92 micrometer^2; mwf78ceb5d_bac7_4b3c_989b_ed79d8090b73 (A_APC) = 900 micrometer^2; mw7f1aff73_db30_41be_a18b_e230f29bfc5f (k_M1p0_TCR_on) = 1 1/(second*molecule/micrometer^2); mw9a4f04b7_8f5e_4357_98f3_dc3819d249d8 (k_M1p0_TCR_off) = 1 1/second; mw6c6cb312_ef81_4ac5_8274_5647eef2d72a (k_M1p0_TCR_p) = 1 1/second
mw0f84f70b_820a_4b7c_be3f_752d2babc59b (phi_M1p0_TCR) = 0.09 1/second; mw7360b7f3_0d7b_4904_bbc3_36f2d48e7c06 (N_M1p0_TCR) = 10; mwbad87cab_b71c_4ebb_ba2d_3bd237252603 (TCR_p0_tot) = 103.813 molecule/micrometer^2; mw84346ec1_8275_4ff6_9f1f_a4938fe736a6 (k_P1_up) = 14.4 1/day/cell; mw434ffeee_1f41_4ac5_bc8e_5c1c0374304e (k_xP1_deg) = 2 1/day; mw58f03f8c_f0d7_4e8c_b309_0707d95cf8de (k_P1_deg) = 17.28 1/day; mwc6368450_194a_4df5_ac08_859a62e71492 (k_p1_deg) = 144 1/day; mw47860dfb_aebd_45a6_9cdf_f76ff25163e0 (k_P1_on) = 144000 1/day/molarity; mw2e596f82_ff92_40d2_8544_1c52f1c57bdd (k_P1_d1) = 1e-08 molarity; mw44b975d4_a8be_4c29_8c89_625b157e1490 (p1_50) = 2.6455e-05 molecule/micrometer^2; mwefe24b42_7112_40d2_8704_aee56f94ce9b (P1_C1) = 5.4e-13 mole/cell; mw5ffb4b40_6fb4_4630_bd49_ad41404b80ba (k_M1p1_TCR_on) = 1 1/(second*molecule/micrometer^2)